A KEGG ortholog group

Name of this ortholog: Chuviridae RNA-directed RNA polymerase
KEGG ortholog K26636
Symbol: RdRp
